The Trasferrin-mediated Heptapeptide-decorated Nanodrug (THN) Family (TC 2.B.93)

Transporter Classification Database family. Class 2: Electrochemical Potential-driven Transporters; subclass 2.B: Nonribosomally synthesized porters.

The Trasferrin-mediated Heptapeptide-decorated Nanodrug (THN) Family Transferrin (Tf) can promote the cellular transmembrane uptake of HAIYPRH (T7) peptide-conjugated nano-drugs. Zhang et al. 2023 demonstrated and confirmed the enhancing effect of Tf on HAIYPRH (T7)-decorated nano-drug transport.